# probable transcriptional regulator (PA5179)

Organism: Pseudomonas aeruginosa PAO1
Location: Cytoplasmic
General function: regulation of transcription, DNA-templated
Specific function: sequence-specific DNA binding transcription factor activity